A KEGG ortholog group

## Pathways
* Bacterial secretion system (map03070)

## Functional classification
* KEGG Orthology (KO) > Brite Hierarchies > Protein families: metabolism > Peptidases and inhibitors
* KEGG Orthology (KO) > Brite Hierarchies > Protein families: signaling and cellular processes > Secretion system
* Enzymes > 3. Hydrolases > 3.4  Acting on peptide bonds (peptidases) > 3.4.23  Aspartic endopeptidases > 3.4.23.43  prepilin peptidase
* Peptidases and inhibitors > Aspartic peptidases > Family A24: type IV prepilin peptidase family
* Secretion system > Type II secretion system > General secretion pathway protein

Name of this ortholog: general secretion pathway protein O
KEGG ortholog K02464
Symbol: gspO
EC: 3.4.23.43, 2.1.1.-

## Genes in model organisms
* Escherichia coli K-12 MG1655: gspO

## Cross-references
* COG: COG1989
* TC: 3.A.15

## References
* Francetic O et al. A second prepilin peptidase gene in Escherichia coli K-12. Mol Microbiol 27:763-75 (1998) PMID:9515702
* Reeves PJ et al. Molecular cloning and characterization of 13 out genes from Erwinia carotovora subspecies carotovora: genes encoding members of a general secretion pathway (GSP) widespread in gram-negative bacteria. Mol Microbiol 8:443-56 (1993) PMID:8326859
